MNXR164719: reaction in the MetaNetX namespace

Reaction: CO2 (MNXM13) + 8 an oxidized ferredoxin [iron-sulfur] cluster (MNXM178) + Rifsaliniketal (MNXM819302) + 5 H2O (WATER) = 8 a reduced ferredoxin [iron-sulfur] cluster (MNXM169) + 8 H(+) (MNXM1) + 34a-Deoxy-rifamycin W (MNXM730966) + 4 O2 (MNXM735438)
Mass and charge balanced.
Compounds:
- CO2 (MNXM13; chebi:16526), CO2, charge 0, SMILES O=C=O
- an oxidized ferredoxin [iron-sulfur] cluster (MNXM178; metacycM:Oxidized-ferredoxins), Fe2S2*8, charge 2, SMILES [*][*][Fe+3]1([*][*])[S-2][Fe+3]([*][*])([*][*])[S-2]1
- Rifsaliniketal (MNXM819302; chebi:228105), C34H43NO11, charge 0, SMILES CC1=C(O)C2=C(C(=O)C=C(NC(=O)/C(C)=C\C=C\[C@H](C)[C@H](O)[C@@H](C)[C@@H](O)[C@@H](C)[C@@H]3O[C@@]4(C)CC[C@H](O4)[C@H]3C)C2=O)C(C(=O)O)=C1O
- H2O (WATER; mnx:WATER), H2O, charge 0, SMILES [H]O[H]
- a reduced ferredoxin [iron-sulfur] cluster (MNXM169; metacycM:Reduced-ferredoxins), Fe2S2*8, charge 1, SMILES [*][*][Fe+2]1([*][*])[S-2][Fe+3]([*][*])([*][*])[S-2]1
- H(+) (MNXM1; mnx:PROTON), H, charge 1, SMILES [H+]
- 34a-Deoxy-rifamycin W (MNXM730966; chebi:34349), C35H45NO10, charge 0, SMILES CC1=C(O)C2=C3C(=O)C=C(NC(=O)/C(C)=C\C=C\[C@H](C)[C@H](O)[C@@H](C)[C@@H](O)[C@@H](C)[C@H](O)[C@H](C)[C@@H](O)[C@@H](C)/C=C(\C)C2=O)C(=O)C3=C1O
- O2 (MNXM735438; chebi:15379), O2, charge 0, SMILES O=O
EC numbers: 1.14.15

The same reaction in each source database:
- MetaCyc RXN-20299: 34alpha-deoxy-rifamycin W + 4 dioxygen + 8 a reduced ferredoxin [iron-sulfur] cluster + 7 H+ => rifsaliniketal + CO2 + 5 H2O + 8 an oxidized ferredoxin [iron-sulfur] cluster
